Pathway: L-methionine biosynthesis via de novo pathway
Organism: Lactococcus lactis subsp. cremoris (Streptococcus cremoris)

Class: Amino-acid biosynthesis

Sub-pathway: L-homocysteine from L-cystathionine
Step 1 of 1: Cystathionine beta-lyase, gene metC, UniProt P0C2T9, EC 4.4.1.13
  L,L-cystathionine + H2O = L-homocysteine + pyruvate + NH4(+) [RHEA:13965]
  an S-substituted L-cysteine + H2O = a thiol + pyruvate + NH4(+) [RHEA:18121]
  Cofactors: pyridoxal 5'-phosphate
  Location: Cytoplasm

Sub-pathway: L-homoserine from L-aspartate
Step 3 of 3: Homoserine dehydrogenase, gene hom, UniProt P52985, EC 1.1.1.3
  L-aspartate 4-semialdehyde + NADPH + H(+) => L-homoserine + NADP(+) [RHEA:15761]
  L-aspartate 4-semialdehyde + NADH + H(+) => L-homoserine + NAD(+) [RHEA:15757]
  Cofactors: a metal cation
  Evidence for the pathway: by similarity
